SRCIN1 (Homo sapiens): relations recorded in Comparative Toxicogenomics Database
Pathway Commons computed the links between genes from records about chemicals. Many just mean that two genes share a chemical or a treatment in the cited papers.

SRCIN1 has its expression controlled by NOG [PMID 27188386]; PICART1 [PMID 33656867]; PRMT6 [PMID 27506785].
SRCIN1 has its state changed by AQP7 [PMID 11972053, 32406909]; AQP9 [PMID 11972053, 19341753, 32406909]; AS3MT [PMID 28537708, 32406909]; CTSL [PMID 23968587, 32406909]; GSTO1 [PMID 16930657, 32406909]; PNP [PMID 12928150, 19248796, 32406909]; SLCO1B1 [PMID 16479312, 32406909].
SRCIN1 is affected by Aflatoxin B2 alpha [PMID 30157460]; CGP 52608 [PMID 28238834]; FR900359 [PMID 37730182]; acrylamide [PMID 32763439]; aflatoxin B1 [PMID 27153756, 30157460]; arsenite(3-) [PMID 32406909]; benzo[a]pyrene [PMID 27901495, 30157460]; bis(2-ethylhexyl) phthalate [PMID 31163220]; caffeine [PMID 35688186]; cocaine; dorsomorphin [PMID 27188386]; fulvestrant [PMID 31601247]; lead(0) [PMID 28903495]; mercury dibromide [PMID 26272509, 27188386]; methylmercury chloride [PMID 28001369]; nickel atom [PMID 24768652, 25583101]; panobinostat [PMID 26272509, 27188386]; paracetamol [PMID 22230336]; phenylmercury acetate [PMID 26272509, 27188386]; propanal [PMID 26079696]; silicon dioxide [PMID 23806026, 25895662]; sodium arsenite [PMID 29301061]; tanespimycin [PMID 31370342]; valproic acid [PMID 26272509, 27188386, 28001369, 29154799]; vorinostat [PMID 27188386].
SRCIN1 is in a complex with G3BP1; RORA.